ace2 (ZFIN:ZDB-GENE-041114-6)
Organism: Danio rerio
Type: Gene Ontology causal activity model

Annotated activities:
- ace2 has carboxypeptidase activity [sequence similarity: PMID 16777316]